MNXR177222: RXN-8407.c

Reaction: dichlorocarbene + H2O = H(+) + carbon monoxide(1+) + 2 chloride
Mass and charge balanced.
Compounds:
- dichlorocarbene (MNXM1107421; seedM:cpd25102), CCl2, charge 0, SMILES ClCCl
- H2O (WATER; mnx:WATER), H2O, charge 0, SMILES [H]O[H]
- H(+) (MNXM1; mnx:PROTON), H, charge 1, SMILES [H+]
- carbon monoxide(1+) (MNXM726638; chebi:58072), CHO, charge 1, SMILES [H]C#[O+]
- chloride (MNXM735978; chebi:17996), Cl, charge -1, SMILES [Cl-]

The same reaction in each source database:
- ModelSEED rxn24902 (RXN-8407.c): H2O + dichlorocarbene = H+ + 2 Cl- + CO
- ModelSEED rxn32370 (RXN-8407; rxn1356_r): H2O + dichlorocarbene = H+ + 2 Cl- + CO
- ModelSEED rxn32372 (RXN-8407; rxn1356_m): H2O + dichlorocarbene = H+ + 2 Cl- + CO
- ModelSEED rxn32375 (RXN-8407; rxn1356_x): H2O + dichlorocarbene = H+ + 2 Cl- + CO
